hyodeoxycholic acid
Macaca mulatta, Comparative Toxicogenomics Database, MeSH C010471

Interactions in context:
- UGT2B9*2 protein results in increased glucuronidation of hyodeoxycholic acid (PMID 15130782)
